evgA regulon
Escherichia coli K-12 MG1655, CoryneRegNet 7

Regulator gene: b2369, DNA-binding transcriptional activator EvgA

Activated targets (18):
Operon starting at b2369
  - evgS (b2370), sensor histidine kinase EvgS: experimental (RegulonDB)
  - evgA (b2369), DNA-binding transcriptional activator EvgA: site ATCCTACAGGCGTAAGAA, experimental (RegulonDB)
Operon starting at b3512
  - mdtE (b3513), multidrug efflux pump membrane fusion protein MdtE: experimental (RegulonDB)
  - mdtF (b3514), multidrug efflux pump RND permease MdtF: experimental (RegulonDB)
  - gadE (b3512), DNA-binding transcriptional activator GadE: experimental (RegulonDB)
Operon starting at b1500
  - safA (b1500), two-component system connector SafA: site TTCTTACAGCTGTAGGCA, experimental (RegulonDB)
  - ydeO (b1499), DNA-binding transcriptional dual regulator YdeO: experimental (RegulonDB)
Operon starting at b2368
  - emrY (b2367), tripartite efflux pump membrane subunit EmrY: experimental (RegulonDB)
  - emrK (b2368), tripartite efflux pump membrane fusion protein EmrK: site TTCTTACGCCTGTAGGAT, experimental (RegulonDB)
Operon starting at b2375
  - yfdE (b2371), acetyl-CoA:oxalate CoA-transferase: experimental (RegulonDB)
  - frc (b2374), formyl-CoA transferase: site TTCTTACAACTGTAAGAA, experimental (RegulonDB)
  - oxc (b2373), oxalyl-CoA decarboxylase: experimental (RegulonDB)
  - yfdX (b2375), protein YfdX: site ATCTTACAGTTGTAGTTA and GTCTTACAATTGTAGGAA, experimental (RegulonDB)
  - yfdV (b2372), putative transport protein YfdV: experimental (RegulonDB)
Operon starting at b2085
  - yegR (b2085), uncharacterized protein YegR: site TTCCTACATAAGTAGGAA, experimental (RegulonDB)
  - yegZ (b2083), pseudo: experimental (RegulonDB)
- acrD (b2470), multidrug efflux pump RND permease AcrD: site CTCCTACTGACCAAAGAA, experimental (RegulonDB)
- ydeP (b1501), putative oxidoreductase YdeP: site TTCTTACAGGTGTAGGCT, experimental (RegulonDB)
